EC 2.7.1.90: diphosphate-fructose-6-phosphate 1-phosphotransferase (BRENDA) (part 5 of 6)
Reaction: diphosphate + D-fructose 6-phosphate = phosphate + D-fructose 1,6-bisphosphate

Molecular weight:
- 100000 Da (1 * 100000, SDS-PAGE); Oryza sativa [Enomoto 1992]
- 100000 Da (gel filtration); Toxoplasma gondii, Thermoproteus tenax [Peng 1992, Siebers 2001]
- 103000 Da (gel filtration); Oryza sativa [Enomoto 1992]
- 115000 Da; Sansevieria trifasciata [Kowalczyk 1987]
- 123000-136000 Da (dimer, PAGE, gel filtration); Solanum lycopersicum [Kobayashi 1992]
- 125000 Da (gel filtration); Sansevieria trifasciata [Kowalczyk 1984]
- 128000 Da (sucrose density gradient centrifugation); Glycine max [Macdonald 1986]
- 129000 Da (dimer, gel filtration); Saccharum hybrid cultivar [Groenewald 2007]
- 170000 Da (gel filtration); Triticum aestivum [Mahajan 1989]
- 180000 Da (gel filtration); Naegleria fowleri, Methylobacterium nodulans, Methylotuvimicrobium alcaliphilum [Mertens 1993, Rozova 2012, Rozova 2010]
- 183000 Da (gel filtration); Glycine max [Macdonald 1986]
- 190000 Da (gel filtration); Vigna radiata [Bertagnolli 1986]
- 220000 Da (two enzyme forms); Phaseolus coccineus [Kowalczyk 1987]
- 243000-262000 Da (predominant tetrameric form, PAGE, gel filtration, in the presence of diphosphate the oligomer dissociates into monomers, D-fructose 2,6-bisphosphate does not reassociate); Solanum lycopersicum [Kobayashi 1992]
- 245000 Da (tetramer, gel filtration); Saccharum hybrid cultivar [Groenewald 2007]
- 260000 Da (gel filtration); Zea mays [Guo 2012]
- 265000 Da (gel filtration, in the presence of diphosphate the enzyme dissociates into a 130000 dimer, D-fructose 2,6-bisphosphate prevents or reassociates); Solanum tuberosum [Kruger 1987]
- 270000 Da (gel filtration); Methylosinus trichosporium [Rozova 2012]
- 294000 Da (gel filtration, enzyme does not dissociate in the presence of D-fructose 2,6-bisphosphate); Daucus carota [Wong 1988]
- 37000 Da (2 * 37000, SDS-PAGE); Dictyoglomus thermophilum [Ding 1999]
- 37000 Da (4 * 37000, SDS-PAGE); Thermoproteus tenax [Siebers 2001]
- 425000 Da (hexamer, PAGE, in the presence of diphosphate the oligomer dissociates into monomers, D-fructose 2,6-bisphosphate does not reassociate); Solanum lycopersicum [Kobayashi 1992]
- 43000 Da (4 * 43000, SDS-PAGE); Methylobacterium nodulans [Rozova 2012]
- 43243 Da (x * 43243, deduced amino acid sequence); Propionibacterium freudenreichii [Ladror 1991]
- 44500 Da (4 * 44500, calculated from amino acid sequence); Methylotuvimicrobium alcaliphilum [Rozova 2010]
- 44700 Da; Xanthomonas campestris pv. campestris [Frese 2014]
- 45000 Da; Xanthomonas campestris pv. campestris [Frese 2014]
- 45000 Da (2 * 45000, SDS-PAGE); Toxoplasma gondii, Methylococcus capsulatus [Peng 1992, Reshetnikov 2008]
- 45000 Da (4 * 45000, SDS-PAGE); Methylotuvimicrobium alcaliphilum [Rozova 2010]
- 45000 Da (6 * 45000, SDS-PAGE); Methylosinus trichosporium [Rozova 2012]
- 450000 Da (two enzyme forms); Phaseolus coccineus [Kowalczyk 1987]
- 460000 Da (gel filtration); Brassica nigra [Theodorou 1996]
- 47580 Da (x * 47580, DNA sequence determination); Entamoeba histolytica [Bruchhaus 1996]
- 48000 Da (2 * 48000, SDS-PAGE); Propionibacterium freudenreichii subsp. shermanii [O'Brien 1975]
- 490000 Da (gel filtration); Musa cavendishii [Turner 2003]
- 51000 Da (4 * 51000, SDS-PAGE); Naegleria fowleri [Mertens 1993]
- 511000 Da (octamer, gel filtration); Saccharum hybrid cultivar [Groenewald 2007]
- 520000 Da (native PAGE); Brassica nigra [Theodorou 1996]
- 55700 Da (x * 55700 + x * 58000, urea-SDS-PAGE); Solanum tuberosum [Kruger 1988]
- 58000 Da (x * 55700 + x * 58000, urea-SDS-PAGE); Solanum tuberosum [Kruger 1988]
- 58000 Da (x * 63200 + x * 58000, the enzyme exists as dimer, tetramer or octamer, fructose 2,6-bisphosphate influences this aggregation state); Saccharum hybrid cultivar [Groenewald 2007]
- 60000 Da (2 * 60000 + 2 * 65000-67000, alpha2-beta2, SDS-PAGE); Daucus carota [Wong 1988]
- 60000 Da (2 * 65000 + 2 * 60000, SDS-PAGE); Solanum tuberosum [Kruger 1987]
- 60000 Da (4 * 60000 + 4 * 66000, SDS-PAGE); Brassica nigra [Theodorou 1996]
- 60000 Da (4 * 66000, alpha-subunit, + 4 * 60000, beta-subunit, SDS-PAGE); Musa cavendishii [Turner 2003]
- 61000-62000 Da (PAGE, gel filtration); Solanum lycopersicum [Kobayashi 1992]
- 61100 Da (2 * 67700 + 2 * 61100, SDS-PAGE); Zea mays [Guo 2012]
- 61500 Da (2 * 61500, SDS-PAGE); Ananas comosus [Tripodi 1997]
- 63200 Da (x * 63200 + x * 58000, the enzyme exists as dimer, tetramer or octamer, fructose 2,6-bisphosphate influences this aggregation state); Saccharum hybrid cultivar [Groenewald 2007]
- 64000 Da (1 * 64000, SDS-PAGE); Giardia intestinalis [Li 1995]
- 64000 Da (x * 64000 + x * 68000, SDS-PAGE); Solanum lycopersicum [Kobayashi 1992]
- 64000-67000 Da (native PAGE, gel filtration); Giardia intestinalis [Li 1995]
- 65000 Da (2 * 65000 + 2 * 60000, SDS-PAGE); Solanum tuberosum [Kruger 1987]
- 65000 Da (gel filtration); Dictyoglomus thermophilum [Ding 1999]
- 66000 Da (4 * 60000 + 4 * 66000, SDS-PAGE); Brassica nigra [Theodorou 1996]
- 66000 Da (4 * 66000, alpha-subunit, + 4 * 60000, beta-subunit, SDS-PAGE); Musa cavendishii [Turner 2003]
- 67000 Da (1 * 67000, SDS-PAGE); Hexamita inflata [Phillips 1997]
- 67700 Da (2 * 67700 + 2 * 61100, SDS-PAGE); Zea mays [Guo 2012]
- 68000 Da (x * 64000 + x * 68000, SDS-PAGE); Solanum lycopersicum [Kobayashi 1992]
- 70000 Da (gel filtration); Hexamita inflata [Phillips 1997]
- 74000 Da (sucrose density gradient centrifugation); Acholeplasma laidlawii [Pollack 1986]
- 80000 Da (1 * 80000 + 1 * 90000, SDS-PAGE); Triticum aestivum [Mahajan 1989]
- 81000 Da (PAGE); Acholeplasma laidlawii [Pollack 1986]
- 83000 Da (gel filtration); Entamoeba histolytica [Reeves 1976, Reeves 1982]
- 90000 Da (1 * 80000 + 1 * 90000, SDS-PAGE); Triticum aestivum [Mahajan 1989]
- 90000 Da (gel filtration); Methylococcus capsulatus [Reshetnikov 2008]
- 95000 Da (gel filtration); Rhodospirillum rubrum [Pfleiderer 1980]
- 95000 Da (high speed meniscus depletion ultracentrifugation); Propionibacterium freudenreichii subsp. shermanii [O'Brien 1975]
- 97000 Da (gel filtration); Ananas comosus [Tripodi 1997]

pH optimum:
- 5.7-6.3 (50°C, forward reaction); Dictyoglomus thermophilum [Ding 1999]
- 6 (forward reaction); Naegleria fowleri [Mertens 1993]
- 6.7-8 (glycolytic and gluconeogenic reactions. D-fructose 2,6-bisphosphate shifts the pH optimum for the forward reaction to a slightly more basic pH); Saccharum hybrid cultivar [Groenewald 2007]
- 6.7-8.7 (reverse reaction, pH-independent, broad optimum); Ananas comosus [Tripodi 1997]
- 6.8; Xanthomonas campestris pv. campestris [Frese 2014]
- 6.8 (forward reaction in presence of fructose 2,6-bisphosphate); Brassica nigra [Theodorou 1996]
- 7; Methylococcus capsulatus [Reshetnikov 2008]
- 7 (assay at); Entamoeba histolytica, Thermoproteus tenax [Reeves 1976, Bruchhaus 1996, Siebers 2001]
- 7 (reverse reaction); Giardia intestinalis [Li 1995]
- 7-7.5 (50°C, reverse reaction); Dictyoglomus thermophilum [Ding 1999]
- 7.1 (braod); Musa cavendishii [Turner 2003]
- 7.2 (assay at); Entamoeba histolytica, Solanum tuberosum [Deng 2000, Teramoto 2000]
- 7.2 (forward reaction); Rhodospirillum rubrum, Giardia intestinalis, Solanum tuberosum [Pfleiderer 1980, Li 1995, Teramoto 2000]
- 7.3 (assay at); Solanum tuberosum [Stitt 1989]
- 7.3 (assay at, reverse reaction); Sansevieria trifasciata [Kowalczyk 1984]
- 7.3-7.7 (forward reaction); Ricinus communis [Kombrink 1984b]
- 7.4; Acholeplasma laidlawii [Pollack 1986]
- 7.4 (assay at); Vigna radiata [Ashihara 1984]
- 7.4 (imidazole-HCl buffer, forward and reverse reaction); Propionibacterium freudenreichii subsp. shermanii [O'Brien 1975]
- 7.4 (in the presence of D-fructose 2,6-bisphosphate); Oryza sativa [Enomoto 1992]
- 7.5; Glycine max, Methylosinus trichosporium, Methylobacterium nodulans, Methylotuvimicrobium alcaliphilum [Macdonald 1986, Rozova 2012, Rozova 2010]
- 7.5 (assay at); Ricinus communis, Citrus sinensis [Kombrink 1984a, Van Praag 2000]
- 7.5 (forward reaction, D-fructose 2,6-bisphosphate has no effect on pH-optimum); Triticum aestivum [Mahajan 1989]
- 7.5 (in the presence of D-fructose 2,6-bisphosphate); Oryza sativa [Enomoto 1992]
- 7.5 (reverse reaction); Naegleria fowleri, Citrus sinensis [Mertens 1993, Van Praag 2000]
- 7.5-7.8 (forward and reverse reaction); Cucumis sativus [Botha 1986]
- 7.5-8.5 (forward reaction); Treponema pallidum [Roberson 2001]
- 7.6 (assay at); Spinacia oleracea [Theodorou 2001]
- 7.6 (forward reaction in absence of fructose 2,6-bisphosphate); Brassica nigra [Theodorou 1996]
- 7.6 (reverse reaction, broad optimum, in both presence and absence of fructose 2,6-bisphosphate); Brassica nigra [Theodorou 1996]
- 7.7 (both reaction directions); Solanum tuberosum [Podesta 2003]
- 7.7-7.9 (forward reaction, strongly pH-dependent); Ananas comosus [Tripodi 1997]
- 7.8 (HEPES-NaOH buffer); Vigna radiata [Anderson 1982]
- 7.8 (assay at, forward reaction); Sansevieria trifasciata [Kowalczyk 1984]
- 7.8 (reverse reaction); Ricinus communis [Kombrink 1984b]
- 7.8-8.3 (reverse reaction); Treponema pallidum [Roberson 2001]
- 7.9 (reverse reaction, in absence of D-fructose 2,6-bisphosphate); Oryza sativa [Enomoto 1992]
- 8; Ananas comosus, Phaseolus vulgaris [Wieland Carnal 1979, Botha 1987]
- 8 (assay at); Propionibacterium freudenreichii, Propionibacterium freudenreichii subsp. shermanii, Vigna radiata, Daucus carota, Solanum tuberosum, Solanum lycopersicum, Citrus sinensis [Bertagnolli 1984, Bertagnolli 1986, Wong 1988, Kruger 1988, Kobayashi 1992, Van Praag 2000]
- 8 (forward reaction); Citrus sinensis [Van Praag 2000]
- 8.1 (forward reaction, in absence of D-fructose 2,6-bisphosphate); Oryza sativa [Enomoto 1992]
- 8.6 (reverse reaction); Rhodospirillum rubrum [Pfleiderer 1980]

pH range:
- 3.5-10.3 (smooth hyperbolic pH-value/activity curve); Acholeplasma laidlawii [Pollack 1986]
- 6-8 (synthesis of diphosphate); Entamoeba histolytica [Saavedra 2005]
- 6.3-8.5 (half-maximal activity at pH 6.3 and pH 8.5); Giardia intestinalis [Li 1995]
- 6.8-7.4 (synthesis of D-fructose 1,6-diphosphate); Entamoeba histolytica [Saavedra 2005]
- 6.8-7.6 (reverse reaction, 96% activity at pH 6.8, maximum at pH 7.6); Brassica nigra [Theodorou 1996]

Temperature optimum:
- temperature-independent; Ananas comosus [Tripodi 1997]
- 21-22 °C (assay at); Entamoeba histolytica, Acholeplasma laidlawii [Reeves 1974, Pollack 1986]
- 25 °C (assay at); Propionibacterium freudenreichii, Propionibacterium freudenreichii subsp. shermanii, Spinacia oleracea, Solanum tuberosum, Ricinus communis, Glycine max, Phaseolus vulgaris, Daucus carota, Solanum lycopersicum, Brassica nigra, Entamoeba histolytica, Ananas comosus, Citrus sinensis [Bertagnolli 1984, O'Brien 1975, Rowntree 1992, Kombrink 1984b, Macdonald 1986, Botha 1987, Kruger 1987, Wong 1988, Kruger 1988, Kobayashi 1992, Theodorou 1996, Bruchhaus 1996, Tripodi 1997, Deng 2000, Van Praag 2000, Theodorou 2001]
- 30 °C; Methylococcus capsulatus, Methylobacterium nodulans, Methylotuvimicrobium alcaliphilum [Reshetnikov 2008, Rozova 2012, Rozova 2010]
- 30 °C (assay at); Entamoeba histolytica, Naegleria fowleri, Rhodospirillum rubrum, Oryza sativa, Vigna radiata, Propionibacterium freudenreichii, Giardia intestinalis [Reeves 1976, Mertens 1993, Pfleiderer 1980, Enomoto 1992, Anderson 1982, Ladror 1991, Li 1995]
- 37 °C (assay at); Porphyromonas gingivalis, Treponema pallidum [Arimoto 2002, Roberson 2001]
- 40 °C; Xanthomonas campestris pv. campestris [Frese 2014]
- 50 °C; Methylosinus trichosporium [Rozova 2012]
- 50 °C (assay at); Dictyoglomus thermophilum, Thermoproteus tenax [Ding 1999, Siebers 2001]
- 86 °C; Thermoproteus tenax [Siebers 2001]

pI:
- 4.4; Dictyoglomus thermophilum [Ding 1999]
- 5.8; Entamoeba histolytica [Reeves 1976]
- 6.25; Ananas comosus [Tripodi 1997]
- 8.7; Giardia intestinalis [Li 1995]

pH stability:
- 5.3-8 (1 h, 30°C, stable); Giardia intestinalis [Li 1995]

Thermal stability:
- slight inactivation; Naegleria fowleri [Mertens 1993]
- 30 °C (15 min stable); Triticum aestivum [Mahajan 1989]
- 30 °C (at enzyme concentrations of more than 10-20 units/ml, partial activation, enhanced by AMP, crude cell extract: t1/2: 20 min, AMP stabilizes, 25% loss of activity within 2 h); Naegleria fowleri, Naegleria gruberi [Mertens 1993]
- 50 °C (t1/2: 15 min); Triticum aestivum [Mahajan 1989]
- 60 °C (above, complete inactivation); Triticum aestivum [Mahajan 1989]
- 62 °C (10 min stable in the presence of 5 mM MgCl2); Rhodospirillum rubrum [Pfleiderer 1980]
- 70 °C (2 min, about 60% loss of activity, inactivation within 10 min); Acholeplasma laidlawii [Pollack 1986]
- 80 °C (half-life: 150 min); Dictyoglomus thermophilum [Ding 1999]
- 90 °C (half-life: 10 min); Dictyoglomus thermophilum [Ding 1999]

Stability:
- 2-mercaptoethanol stabilizes; Sansevieria trifasciata [Kowalczyk 1984]
- chymostatin and leupeptin stabilize the enzyme and prevent degradation during purification; Brassica nigra [Theodorou 1996]
- dialysis in absence of KCl or MgCl2 results in total loss of enzyme activity; Thermoproteus tenax [Siebers 2001]
- enzyme is stable if whole cells are lyophilized or vigorously sonicated; Entamoeba histolytica [Reeves 1974]
- ethylene glycol stabilizes during purification, almost complete loss of activity without; Triticum aestivum [Mahajan 1989]
- gel filtration inactivates, AMP restores activity, more rapidly at 30°C than at 0°C; Naegleria fowleri [Mertens 1993]
- glycerol essential for stability during purification; Ricinus communis [Kombrink 1984b]
- Mg2+ stabilizes; Ricinus communis [Kombrink 1984b]
- PAGE or dialysis against Mg-free Tris-HCl buffer, pH 7.5, inactivates; Rhodospirillum rubrum [Pfleiderer 1980]
- unstable to freezing in 20 mM imidazole buffer; Entamoeba histolytica [Reeves 1982]

Storage:
- -20°C, 50% v/v glycerol, less than 50% loss of activity within 2 months; Entamoeba histolytica [Saavedra 2005]
- -20°C, in 10 mM HEPES-NaOH buffer, pH 7.5, 10 mM 2-mercaptoethanol, 30% v/v glycerol, several months; Phaseolus vulgaris [Botha 1987]
- -20°C, in 10 mM Tris-acetate buffer, pH 7.3, 0.1 mM EDTA, 0.5 mM DTT, 17 mM KCl, plus 20% v/v glycerol, 6 months; Vigna radiata [Anderson 1982]
- -20°C, in 50 mM HEPES buffer, pH 7.5, 10 mM 2-mercaptoethanol, 0.5 mM EDTA, 1 mM MgCl2, 5 mM KCl, 30% ethylene glycol, more than 1 month; Triticum aestivum [Mahajan 1989]
- -20°C, in kappa-buffer with glycerol, 10% v/v, about 25% loss of activity within 6 months; Acholeplasma laidlawii [Pollack 1986]
- -20°C, in salt-containing solution, 25% glycerol, t1/2: 1 year; Entamoeba histolytica [Reeves 1982]
- -20°C, partially purified enzyme, loss of 25% activity after 1 month; Entamoeba histolytica [Reeves 1976]
- -80°C, in 10 mM Tris-acetate buffer, pH 7.3, 0.1 mM EDTA, 0.5 mM DTT, 17 mM KCl, 6 months; Vigna radiata [Anderson 1982]
- -80°C, purified enzyme, 25 mM Tris-HCl, pH 7.0, 20% glycerol v/v, 2 mM 2-mercaptoethanol, stable for at least 6 months; Ananas comosus [Tripodi 1997]
- -90°C, quick frozen in a dry-ice and methanol bath, at least 6 months; Glycine max [Macdonald 1986]
- 0°C, in HEPES-glycol buffer, several days; Glycine max [Macdonald 1986]
- 4°C, 10% loss of activity within 2 weeks; Oryza sativa [Enomoto 1992]
- 4°C, in glycerol, 20% w/v, 20% loss of activity within 1 week; Ricinus communis [Kombrink 1984b]
- 4°C, without glycerol, 1 week, then slow decrease of activity over a period of weeks; Vigna radiata [Anderson 1982]

Oxidation stability:
- not sensitive to O2; Dictyoglomus thermophilum [Ding 1999]

Cloning:
- DNA and amino acid sequence determination, expression in Escherichia coli; Propionibacterium freudenreichii [Ladror 1991]
- DNA sequence determination and analysis, functional expression in Escherichia coli BL21(DE3) as His-tagged protein; Entamoeba histolytica [Bruchhaus 1996]
- expressed in Escherichia coli BL21(DE3) cells; Methylococcus capsulatus, Methylosinus trichosporium, Methylobacterium nodulans [Reshetnikov 2008, Rozova 2012]
- expressed in Escherichia coli Rosetta (DE3) cells; Methylotuvimicrobium alcaliphilum [Rozova 2010]
- expressed in Nicotiana tabacum leaves; Arabidopsis thaliana [Mustroph 2007]
- expression in Escherichia coli; Xanthomonas campestris pv. campestris [Frese 2014]
- expression in Escherichia coli BL21(DE3); Porphyromonas gingivalis [Arimoto 2002]
- expression of wild-type and mutants in Escherichia coli; Entamoeba histolytica [Wang 1998]
- expression of wild-type and mutants in Escherichia coli DF1020; Entamoeba histolytica [Deng 2000]
- functional overexpression in transgenic tabacco Nicotiana tabacum cv. Petit Havanna SR1 leaves, transformation via Agrobacterium tumefaciens infection; Giardia intestinalis [Wood 2002]
- gene TP0542, DNA sequence determination, expression in Escherichia coli DH5alpha; Treponema pallidum [Roberson 2001]
- overexpression in Escherichia coli; Acetivibrio thermocellus, Pseudoclostridium thermosuccinogenes [Koendjbiharie 2020]
- PFPalpha; Saccharum spontaneum [Alamsyah 2020]

Purification:
- 1066fold, to near homogeneity; Spinacia oleracea [Theodorou 2001]
- 1124fold to near homogeneity; Naegleria fowleri [Mertens 1993]
- 167fold; Daucus carota [Wong 1988]
- 184fold; Brassica nigra [Theodorou 1996]
- 2 different methods, method 1: 292fold to homogeneity; Giardia intestinalis [Li 1995]
- 231fold, to homogeneity; Dictyoglomus thermophilum [Ding 1999]
- 40fold, to homogeneity; Ananas comosus [Tripodi 1997]
- 573fold; Ricinus communis [Kombrink 1984b]
- 631fold; Propionibacterium freudenreichii subsp. shermanii [O'Brien 1975]
- 74fold, to homogeneity; Thermoproteus tenax [Siebers 2001]
- 852fold, to apparent homogeneity; Oryza sativa [Enomoto 1992]
- approximately 700fold; Solanum tuberosum [Rowntree 1992]
- inactivation by gel filtration, reactivation by AMP; Naegleria fowleri [Mertens 1993]
- more than 700fold; Cucumis sativus [Botha 1986]
- native, partial 146fold, further purification leads to inactivation; Entamoeba histolytica [Bruchhaus 1996]
- Ni-NTA agarose column chromatography; Methylococcus capsulatus [Reshetnikov 2008]
- Ni2+NTA column chromatography, gel filtration; Methylosinus trichosporium, Methylobacterium nodulans [Rozova 2012]
- Ni2-NTA column chromatography; Methylotuvimicrobium alcaliphilum [Rozova 2010]
- over 500fold; Ricinus communis [Kombrink 1984a]
- over 650fold, to homogeneity; Hexamita inflata [Phillips 1997]
- partial; Vigna radiata, Entamoeba histolytica, Phaseolus coccineus, Sansevieria trifasciata, Ricinus communis, Phaseolus vulgaris, Solanum tuberosum, Bruguiera sexangula [Ashihara 1984, Reeves 1976, Kowalczyk 1987, Kowalczyk 1984, Kombrink 1984a, Kombrink 1984b, Botha 1987, Kruger 1987, Stitt 1989, Suzuki 2005]
- partial 83.4fold; Rhodospirillum rubrum [Pfleiderer 1980]
- partial, 102fold; Glycine max [Macdonald 1986]
- partial, 127fold; Triticum aestivum [Mahajan 1989]
- partial, 430fold; Acholeplasma laidlawii [Pollack 1986]
- partial, 569fold; Solanum lycopersicum [Kobayashi 1992]
- partial, approximately 10fold; Ananas comosus [Wieland Carnal 1979]
- purification to homogeneity from a commercial lyophilized product; Propionibacterium freudenreichii subsp. shermanii [Bertagnolli 1986]
- purification to homogeneity of a commercial lyophilized product; Vigna radiata [Bertagnolli 1986]
- recombinant from Escherichia coli, 32fold to homogeneity; Porphyromonas gingivalis [Arimoto 2002]
- recombinant His-tagged protein from Escherichia coli; Entamoeba histolytica [Bruchhaus 1996]
- recombinant protein; Entamoeba histolytica [Saavedra 2005]
- recombinant wild-type and mutant; Entamoeba histolytica [Wang 1998]
- Sephadex G-25 gel filtration; Citrus sinensis [Ferreyra 2006]
- to apparent homogeneity; Propionibacterium freudenreichii [Bertagnolli 1984]
- to homogeneity; Solanum tuberosum [Kruger 1987, Kruger 1988]
- to near homogeneity; Toxoplasma gondii [Peng 1992]

References:
[Ashihara 1984] Ashihara, H.; Stupavska, S. Comparison of activities and properties of pyrophosphate- and adenosine triphosphate-dependent phosphofructokinases of black gram (Phaseolus mungo) seeds (1984), J. Plant Physiol., 116, 241-252.
[Reeves 1974] Reeves, R.E.; South, D.J.; Blytt, H.J.; Warren, L.G. Pyrophosphate:D-fructose 6-phosphate 1-phosphotransferase. A new enzyme with the glycolytic function of 6-phosphofructokinase (1974), J. Biol. Chem., 249, 7737-7741.
[Turner 2003] Turner, W.L.; Plaxton, W.C. Purification and characterization of pyrophosphate- and ATP-dependent phosphofructokinases from banana fruit (2003), Planta, 217, 113-121.
[Reeves 1976] Reeves, R.E.; Serrano, R.; South, D.J. 6-Phosphofructokinase (pyrophosphate). Properties of the enzyme from Entamoeba histolytica and its reaction mechanism (1976), J. Biol. Chem., 251, 2958-2962.
[Mertens 1993] Mertens, E.; De Jonckheere, J.; Van Schaftingen, E. Pyrophosphate-dependent phosphofructokinase from the amoeba Naegleria fowleri, an AMP-sensitive enzyme (1993), Biochem. J., 292, 797-803.
[Peng 1992] Peng, Z.Y.; Mansour, T.E. Purification and properties of a pyrophosphate-dependent phosphofructokinase from Toxoplasma gondii (1992), Mol. Biochem. Parasitol., 54, 223-230.
[Kowalczyk 1987] Kowalczyk, S. The characteristics of pyrophosphate: D-D-fructose-6-phosphate 1-phosphotransferases from Sansevieria trifasciata leaves and Phaseolus coccineus stems (1987), Acta Biochim. Pol., 34, 253-268.
[Botha 1986] Botha, F.C.; Small, J.G.C.; De Vries, C. Isolation and characterization of pyrophosphate:D-D-fructose-6-phosphate 1-phosphotransferase from cucumber seeds (1986), Plant Cell Physiol., 27, 1285-1295.
[Kowalczyk 1984] Kowalczyk, S.; Januszewska, B.; Cymerska, E.; Maslowski, P. The occurence of inorganic pyrophosphate;D-D-fructose-6-phosphate 1-phosphotransferase in higher plants. I. Initial characterization of partially purified enzyme from Sanseviera trifasciata leaves (1984), Physiol. Plant., 60, 31-37.
[Pollack 1986] Pollack, J.D.; Williams, M.V. PPi-dependent phosphofructotransferase (phosphofructokinase) activity in the mollicutes (mycoplasma) Acholeplasma laidlawii (1986), J. Bacteriol., 165, 53-60.
[Bertagnolli 1984] Bertagnolli, B.L.; Cook, P.F. Kinetic mechanism of pyrophosphate-dependent phosphofructokinase from Propionibacterium freudenreichii (1984), Biochemistry, 23, 4101-4108.
[O'Brien 1975] O'Brien, W.E.; Bowien, S.; Wood, H.G. Isolation and characterization of a pyrophosphate-dependent phosphofructokinase from Propionibacterium shermanii (1975), J. Biol. Chem., 250, 8690-8695.
[Pfleiderer 1980] Pfleiderer, C.; Klemme, J.H. Pyrophosphate-dependent D-D-fructose-6-phosphate-phosphotransferase in Rhodospirillaceae (1980), Z. Naturforsch. C, 35c, 229-238.
[Bertagnolli 1986] Bertagnolli, B.L.; Younathan, E.S.; Voll, R.J.; Pittman, C.E.; Cook, P.F. Carbohydrate substrate specificity of bacterial and plant pyrophosphate-dependent phosphofructokinases (1986), Biochemistry, 25, 4674-4681.
[Kombrink 1984a] Kombrink, E.; Kruger, N.J. Inhibition by metabolic intermediates of pyrophosphate:D-fructose 6-phosphate phosphotransferase from germinating castor bean endosperm (1984), Z. Pflanzenphysiol., 114, 443-453.
[Wieland Carnal 1979] Wieland Carnal, N.; Black, C.C. Pyrophosphate-dependent 6-phosphofructokinase, a new glycolytic enzyme in pineapple leaves (1979), Biochem. Biophys. Res. Commun., 86, 20-26.
[Rowntree 1992] Rowntree, E.G.; Kruger, N.J. Inhibition of pyrophosphate:D-fructose-6-phosphate 1-phosphotransferase by imidodiphosphate (1992), Plant Sci., 86, 183-189.
[Kombrink 1984b] Kombrink, E.; Kruger, N.J.; Beevers, H. Kinetic properties of pyrophosphate:D-fructose-6-phosphate phosphotransferase from germinating castor bean endosperm (1984), Plant Physiol., 74, 395-401.
[Macdonald 1986] Macdonald, F.D.; Preiss, J. The subcellular location and characteristics of pyrophosphate-D-fructose-6-phosphate 1-phosphotransferase from suspension cultured cells of soybean (1986), Planta, 167, 240-245.
[Botha 1987] Botha, F.C.; Small, J.G.C.; Burger, A.L. Characterization of pyrophosphate dependent phosphofructokinase from germinating bean seeds (1987), Plant Sci., 51, 151-157.
[Kruger 1987] Kruger, N.J.; Dennis, D.T. Molecular properties of pyrophosphate:D-fructose-6-phosphate phosphotransferase from potato tuber (1987), Arch. Biochem. Biophys., 256, 273-279.
[Wong 1988] Wong, J.H.; Kang, T.; Buchanan, B.B. A novel pyrophosphate D-fructose-6-phosphate 1-phosphotransferase from carrot roots. Relation to PFK from the same source (1988), FEBS Lett., 238, 405-410.
[Kruger 1988] Kruger, N.J.; Hammond, J.B.W. Molecular comparison of pyrophosphate- and ATP-dependent D-fructose 6-phosphate 1-phosphotransferase from potato tuber (1988), Plant Physiol., 86, 645-648.
[Enomoto 1992] Enomoto, T.; Ohyama, H.; Kodama, M. Purification and characterization of pyrophosphate: D-D-fructose 6-phosphate 1-phosphotransferase from rice seedlings (1992), Biosci. Biotechnol. Biochem., 56, 251-255.
[Kobayashi 1992] Kobayashi, M.; Funane, K.; Ohya, S.; Torikoshi, H.; Kurogi, M.; Ishiuchi, D. Pyrophosphate-dependent phosphofructokinase: its oligomeric froms in mature green tomato fruit (1992), Biosci. Biotechnol. Biochem., 56, 54-57.
[Mahajan 1989] Mahajan, R.; Singh, R. Properties of pyrophosphate:D-fructose-6-phosphate phosphotransferase from endosperm of developing wheat (Triticum aestivum L.) grains (1989), Plant Physiol., 91, 421-426.
[Stitt 1989] Stitt, M. Product inhibition of potato tuber pyrophosphate:D-fructose-6-phosphate phosphotransferase by phosphate and pyrophosphate (1989), Plant Physiol., 89, 628-633.
[Anderson 1982] Anderson, R.L.; Sabularse, D.C. Inorganic pyrophosphate: D-D-fructose-6-phosphate 1-phosphotransferase from mung bean (1982), Methods Enzymol., 90, 91-97.
[Reeves 1982] Reeves, R.E.; Lobelle-Rich, P.; Eubank, W.B. 6-Phosphofructokinase (pyrophosphate) from Entamoeba histolytica (1982), Methods Enzymol., 90, 97-102.
[Ladror 1991] Ladror, U.S.; Gollapudi, L.; Tripathi, R.L.; Latshaw, S.P.; Kemp, R.G. Cloning, sequencing, and expression of pyrophosphate-dependent phosphofructokinase from Propionibacterium freudenreichii (1991), J. Biol. Chem., 266, 16550-16555.
[Li 1995] Li, Z.; Phillips, N.F.B. Pyrophosphate-dependent phosphofructokinase from Giardia lamblia: purification and characterization (1995), Protein Expr. Purif., 6, 319-328.
[Theodorou 1996] Theodorou, M.E.; Plaxton, W.C. Purification and characterization of pyrophosphate-dependent phosphofructokinase from phosphate-starved Brassica nigra suspension cells (1996), Plant Physiol., 112, 343-351.
[Bruchhaus 1996] Bruchhaus, I.; Jacobs, T.; Denart, M.; Tannich, E. Pyrophosphate-dependent phosphofructokinase of Entamoeba histolytica: molecular cloning, recombinant expression and inhibition by pyrophosphate analogs (1996), Biochem. J., 316, 57-63.
[Phillips 1997] Phillips, N.F.B.; Li, Z.; Lindmark, D.G. Isolation of a pyrophosphate-dependent phosphofructokinase from Hexamita inflata (1997), Mol. Biochem. Parasitol., 90, 377-380.
[Tripodi 1997] Tripodi, K.E.J.; Podesta, F.E. Purification and structural and kinetic characterization of the pyrophosphate:fructose-6-phosphate 1-phosphotransferase from the Crassulacean acid metabolism plant, pineapple (1997), Plant Physiol., 113, 779-786.
[Wang 1998] Wang, X.; Deng, Z.; Kemp, R.G. An essential methionine residue involved in substrate binding by phosphofructokinases (1998), Biochem. Biophys. Res. Commun., 250, 466-468.
[Ding 1999] Ding, Y.H.; Ronimus, R.S.; Morgan, H.W. Purification and properties of the pyrophosphate-dependent phosphofructokinase from Dictyoglomus thermophilum Rt46 B.1 (1999), Extremophiles, 3, 131-137.
[Deng 2000] Deng, Z.; Wang, X.; Kemp, R.G. Site-directed mutagenesis of the fructose 6-phosphate binding site of the pyrophosphate-dependent phosphofructokinase of Entamoeba histolytica (2000), Arch. Biochem. Biophys., 380, 56-62.
[Van Praag 2000] Van Praag, E.; Tzur, A.; Zehavi, U.; Goren, R. Effect of buffer solutions on activation of Shamouti orange pyrophosphate-dependent phosphofructokinase by fructose 2,6-bisphosphate (2000), IUBMB Life, 49, 149-152.
[Teramoto 2000] Teramoto, M.; Koshiishi, C.; Ashihara, H. Wound-induced respiration and pyrophosphate:fructose-6-phosphate phosphotransferase in potato tubers (2000), Z. Naturforsch. C, 55, 953-956.
[Theodorou 2001] Theodorou, M.E.; Kruger, N.J. Physiological relevance of fructose 2,6-bisphosphate in the regulation of spinach leaf pyrophosphate:fructose 6-phosphate 1-phosphotransferase (2001), Planta, 213, 147-157.
[Arimoto 2002] Arimoto, T.; Ansai, T.; Yu, W.; Turner, A.J.; Takehara, T. Kinetic analysis of PPi-dependent phosphofructokinase from Porphyromonas gingivalis (2002), FEMS Microbiol. Lett., 207, 35-38.
[Roberson 2001] Roberson, R.S.; Ronimus, R.S.; Gephard, S.; Morgan, H.W. Biochemical characterization of an active pyrophosphate-dependent phosphofructokinase from Treponema pallidum (2001), FEMS Microbiol. Lett., 194, 257-260.
[Siebers 2001] Siebers, B.; Hensel, R. Pyrophosphate-dependent phosphofructokinase from Thermoproteus tenax (2001), Methods Enzymol., 331, 54-62.
[Wood 2002] Wood, S.M.; King, S.P.; Kuzma, M.M.; Blakeley, S.D.; Newcomb, W.; Dennis, D.T. Pyrophosphate-dependent fructose-6-phosphate 1-phosphotransferase overexpression in transgenic tobacco: physiological and biochemical analysis of source and sink tissues (2002), Can. J. Bot., 80, 983-992.
[Podesta 2003] Podesta, F.E.; Plaxton, W.C. Fluorescence study of ligand binding to potato tuber pyrophosphate-dependent phosphofructokinase: evidence for competitive binding between fructose-1,6-bisphosphate and fructose-2,6-bisphosphate (2003), Arch. Biochem. Biophys., 414, 101-107.
[Saavedra 2005] Saavedra, E.; Encalada, R.; Pineda, E.; Jasso-Chavez, R.; Moreno-Sanchez, R. Glycolysis in Entamoeba histolytica. Biochemical characterization of recombinant glycolytic enzymes and flux control analysis (2005), FEBS J., 272, 1767-1783.
[Suzuki 2005] Suzuki, M.; Hashioka, A.; Mimura, T.; Ashihara, H. Salt stress and glycolytic regulation in suspension-cultured cells of the mangrove tree, Bruguiera sexangula (2005), Physiol. Plant., 123, 246-253.
[Mustroph 2007] Mustroph, A.; Sonnewald, U.; Biemelt, S. Characterisation of the ATP-dependent phosphofructokinase gene family from Arabidopsis thaliana (2007), FEBS Lett., 581, 2401-2410.
[Ferreyra 2006] Ferreyra, M.L.; Perotti, V.; Figueroa, C.M.; Garran, S.; Anderson, P.C.; Vazquez, D.; Iglesias, A.A.; Podesta, F.E. Carbohydrate metabolism and fruit quality are affected in frost-exposed Valencia orange fruit (2006), Physiol. Plant., 128, 224-236.
[Groenewald 2007] Groenewald, J.H.; Botha, F.C. Molecular and kinetic characterisation of sugarcane pyrophosphate: fructose-6-phosphate 1-phosphotransferase and its possible role in the sucrose accumulation phenotype (2007), Funct. Plant Biol., 34, 517-525.
[Reshetnikov 2008] Reshetnikov, A.S.; Rozova, O.N.; Khmelenina, V.N.; Mustakhimov, I.I.; Beschastny, A.P.; Murrell, J.C.; Trotsenko, Y.A. Characterization of the pyrophosphate-dependent 6-phosphofructokinase from Methylococcus capsulatus Bath (2008), FEMS Microbiol. Lett., 288, 202-210.
[Rozova 2012] Rozova, O.N.; Khmelenina, V.N.; Trotsenko, Y.A. Characterization of recombinant PPi-dependent 6-phosphofructokinases from Methylosinus trichosporium OB3b and Methylobacterium nodulans ORS 2060 (2012), Biochemistry (Moscow), 77, 288-295.
[Guo 2012] Guo, X.; Ronhovde, K.; Yuan, L.; Yao, B.; Soundararajan, M.P.; Elthon, T.; Zhang, C.; Holding, D.R. Pyrophosphate-dependent fructose-6-phosphate 1-phosphotransferase induction and attenuation of Hsp gene expression during endosperm modification in quality protein maize (2012), Plant Physiol., 158, 917-929.
[Rozova 2010] Rozova, O.N.; Khmelenina, V.N.; Vuilleumier, S.; Trotsenko, Y.A. Characterization of recombinant pyrophosphate-dependent 6-phosphofructokinase from halotolerant methanotroph Methylomicrobium alcaliphilum 20Z (2010), Res. Microbiol., 161, 861-868.
[Frese 2014] Frese, M.; Schatschneider, S.; Voss, J.; Vorhoelter, F.J.; Niehaus, K. Characterization of the pyrophosphate-dependent 6-phosphofructokinase from Xanthomonas campestris pv. campestris (2014), Arch. Biochem. Biophys., 546, 53-63.
[Alamsyah 2020] Alamsyah, F.; Widyasari, W.; Suhandono, S. Characterization of pyrophosphate-dependent phosphofructokinase alpha-subunit gene from sugarcane showing gene without intron (2020), IOP Conf. Ser. Earth Environ. Sci., 457, 012078 .
[Koendjbiharie 2020] Koendjbiharie, J.G.; Hon, S.; Pabst, M.; Hooftman, R.; Stevenson, D.M.; Cui, J.; Amador-Noguez, D.; Lynd, L.R.; Olson, D.G.; van Kranenburg, R. The pentose phosphate pathway of cellulolytic clostridia relies on 6-phosphofructokinase instead of transaldolase (2020), J. Biol. Chem., 295, 1867-1878 .